LPP
Organism: Homo sapiens
Protein name: Lipoma-preferred partner

Ligands in cell-cell communication lists:
TGFB1 (Transforming growth factor beta-1 proprotein): listed by Cellinker (via LIANA), LIANA consensus